Text mining of the figure suggests these Homo sapiens genes: COP1

Caption: A Model for the Functional Interaction of COP1, FHY3, and HY5 in UV-B–Induced Photomorphogenesis.Under photomorphogenic UV-B, UVR8 monomerizes and interacts with COP1, triggering downstream signaling, including HY5-regulated gene expression, which is repressed by RUPs. COP1 is a UV-B–inducible gene. FHY3 and HY5 bind to the motif and the element in the COP1 promoter, respectively, and activate COP1 transcription. This transcriptional modulation ensures more active UVR8-COP1-HY5 core pathway. Red arrows, positive regulation in the core pathway; blue arrows, positive regulation in UV-B–mediated gene induction; black bar, negative regulation.
Paper: Arabidopsis FHY3 and HY5 Positively Mediate Induction of COP1 Transcription in Response to Photomorphogenic UV-B Light. Xi Huang, et al. Plant Cell. 2012 Nov;24(11):4590-4606. PMC3531854, F9
Pathway figure: Arabidopsis FHY3 and HY5 Positively Mediate Induction of COP1 Transcription in Response to Photomorphogenic UV-B Light
